Organism: Homo sapiens

Regulation collected from pathway and interaction resources:
- ESRRG (Estrogen-related receptor gamma) induces transcription of [this gene product] [ExTRI, NTNU.Curated; PMID 19721712]
- FOSB+JUN complex induces transcription of [this gene product] [ExTRI, GEREDB, NTNU.Curated; PMID 19721712]
- FOSB+JUNB complex induces transcription of [this gene product] [ExTRI, GEREDB, NTNU.Curated; PMID 19721712]
- FOSB+JUND complex induces transcription of [this gene product] [ExTRI, GEREDB, NTNU.Curated; PMID 19721712]
- FOSL1+JUN complex induces transcription of [this gene product] [ExTRI, GEREDB, NTNU.Curated; PMID 19721712]
- FOSL1+JUNB complex induces transcription of [this gene product] [ExTRI, GEREDB, NTNU.Curated; PMID 19721712]
- FOSL1+JUND complex induces transcription of [this gene product] [ExTRI, GEREDB, NTNU.Curated; PMID 19721712]
- FOSL2+JUN complex induces transcription of [this gene product] [ExTRI, GEREDB, NTNU.Curated; PMID 19721712]
- FOSL2+JUNB complex induces transcription of [this gene product] [ExTRI, GEREDB, NTNU.Curated; PMID 19721712]
- FOSL2+JUND complex induces transcription of [this gene product] [ExTRI, GEREDB, NTNU.Curated; PMID 19721712]
- FOS+JUN complex induces transcription of [this gene product] [ExTRI, GEREDB, NTNU.Curated; PMID 19721712]
- FOS+JUNB complex induces transcription of [this gene product] [ExTRI, GEREDB, NTNU.Curated; PMID 19721712]
- FOS+JUND complex induces transcription of [this gene product] [ExTRI, GEREDB, NTNU.Curated; PMID 19721712]
- JUN complex induces transcription of [this gene product] [ExTRI, GEREDB, NTNU.Curated; PMID 19721712]
- JUN (Transcription factor Jun) induces transcription of [this gene product] [ExTRI, GEREDB, NTNU.Curated; PMID 19721712]
- JUNB complex induces transcription of [this gene product] [ExTRI, GEREDB, NTNU.Curated; PMID 19721712]
- JUNB+JUND complex induces transcription of [this gene product] [ExTRI, GEREDB, NTNU.Curated; PMID 19721712]
- JUND complex induces transcription of [this gene product] [ExTRI, GEREDB, NTNU.Curated; PMID 19721712]
- JUN+JUNB complex induces transcription of [this gene product] [ExTRI, GEREDB, NTNU.Curated; PMID 19721712]
- JUN+JUND complex induces transcription of [this gene product] [ExTRI, GEREDB, NTNU.Curated; PMID 19721712]
- NR0B2 (Nuclear receptor subfamily 0 group B member 2) induces transcription of [this gene product] [ExTRI, GEREDB, NTNU.Curated; PMID 19721712]
- YY1 (Transcriptional repressor protein YY1) induces transcription of [this gene product] [ExTRI, GEREDB, NTNU.Curated; PMID 19721712]
- MYOD1 (Myoblast determination protein 1) induces transcription of [this gene product] [GEREDB, TransmiR; PMID 17030984, 17459947, 18619954, 20956382, 26272918]
- SRF (Serum response factor) induces transcription of [this gene product] [GEREDB, TransmiR; PMID 20655308, 28342807]
- KLF4 (Krueppel-like factor 4) induces transcription of [this gene product] [TransmiR; PMID 25202123]
- MYF5 (Myogenic factor 5) induces transcription of [this gene product] [TransmiR; PMID 18619954]
- MYF6 (Myogenic factor 6) induces transcription of [this gene product] [TransmiR; PMID 18619954]
- MYOCD (Myocardin) induces transcription of [this gene product] [TransmiR; PMID 28342807]
- MYOG (Myogenin) induces transcription of [this gene product] [TransmiR; PMID 18619954]
- NFE2L2 (Nuclear factor erythroid 2-related factor 2) represses transcription of [this gene product] [TransmiR; PMID 23921124]
- NR1H3 (Oxysterols receptor LXR-alpha) represses transcription of [this gene product] [TransmiR; PMID 24603323]
- TNFSF12 (Tumor necrosis factor ligand superfamily member 12) represses transcription of [this gene product] [TransmiR; PMID 20098732]

Target: hsa-miR-206
Identifier: MIMAT0000462